OptFlux repository model iAL1006: Penicillin biosynthesis
Organism: an organism that the file does not name
20 reactions and 7 genes.

- isopenicillin N_C14H21N3O6S + H2O_H2O -> L-2-aminoadipate_C6H11NO4 + 6-aminopenicillanate_C8H12N2O3S in the peroxisome. isopenicillin N amidohydrolase, encoded by Pc21g21370.
- 6-aminopenicillanate_C8H12N2O3S + phenylacetyl-CoA_C29H42N7O17P3S -> coenzyme A_C21H36N7O16P3S + benzylpenicillin_C16H18N2O4S in the peroxisome. acyl-CoA:6-APA acyltransferase (EC 2.3.1.164), encoded by Pc21g21370.
- phenoxyacetate_C8H8O3 + coenzyme A_C21H36N7O16P3S + ATP_C10H16N5O13P3 -> AMP_C10H14N5O7P + phenoxyacetyl-CoA_C29H42N7O18P3S + diphosphate_H4O7P2 in the peroxisome. phenoxyacetate:CoA ligase (EC 6.2.1.30), encoded by Pc21g22010 or Pc22g14900.
- isopenicillin N_C14H21N3O6S + H2O_H2O + phenoxyacetyl-CoA_C29H42N7O18P3S -> L-2-aminoadipate_C6H11NO4 + coenzyme A_C21H36N7O16P3S + phenoxymethylpenicillin_C16H18N2O5S in the peroxisome. acyl-CoA:6-APA acyltransferase (EC 2.3.1.164), encoded by Pc21g21370.
- 2-hydroxyphenylacetate_C8H8O3 + coenzyme A_C21H36N7O16P3S + ATP_C10H16N5O13P3 -> 2-hydroxyphenylacetyl-CoA_C29H42N7O18P3S + AMP_C10H14N5O7P + diphosphate_H4O7P2 in the peroxisome. 2-hydroxyphenylacetate:CoA ligase (EC 6.2.1.30), encoded by ((Pc21g22010 or Pc22g14900) or Pc22g20270) or Pc13g12270.
- isopenicillin N_C14H21N3O6S + H2O_H2O + 2-hydroxyphenylacetyl-CoA_C29H42N7O18P3S -> L-2-aminoadipate_C6H11NO4 + coenzyme A_C21H36N7O16P3S + 2-hydroxybenzylpenicillin_C16H18N2O5S in the peroxisome. acyl-CoA:6-APA acyltransferase (EC 2.3.1.164), encoded by Pc21g21370.
- coenzyme A_C21H36N7O16P3S + ATP_C10H16N5O13P3 + 4-hydroxyphenoxyacetate_C8H8O4 -> AMP_C10H14N5O7P + diphosphate_H4O7P2 + 4-hydroxyphenoxyacetyl-CoA_C29H42N7O19P3S in the peroxisome. 4-hydroxyphenoxyacetate:CoA ligase (EC 6.2.1.30), encoded by Pc21g22010 or Pc22g14900.
- isopenicillin N_C14H21N3O6S + H2O_H2O + 4-hydroxyphenoxyacetyl-CoA_C29H42N7O19P3S -> L-2-aminoadipate_C6H11NO4 + coenzyme A_C21H36N7O16P3S + 4-hydroxyphenoxymethylpenicillin_C16H18N2O6S in the peroxisome. acyl-CoA:6-APA acyltransferase (EC 2.3.1.164), encoded by Pc21g21370.
- H2O_H2O + phenoxymethylpenicillin_C16H18N2O5S -> phenoxyacetate_C8H8O3 + 6-aminopenicillanate_C8H12N2O3S in the peroxisome. penicillin amidase (EC 3.5.1.11), encoded by Pc21g21370.
- 6-aminopenicillanate_C8H12N2O3S + CO2_CO2 -> 8-hydroxypenillic acid_C9H12N2O5S in the peroxisome. spontaneous conversion, no gene assigned.
- H2O_H2O + benzylpenicillin_C16H18N2O4S -> 6-aminopenicillanate_C8H12N2O3S + phenylacetate_C8H8O2 in the peroxisome. penicillin amidase (EC 3.5.1.11), encoded by Pc21g21370.
- L-2-aminoadipate_C6H11NO4 <-> H2O_H2O + 6-oxopiperidine-2-carboxylate_C6H9NO3 in the cytosol. formation of 6-oxopiperidine-2-carboxylate, no gene assigned.
- H2O_H2O + phenoxymethylpenicillin_C16H18N2O5S -> phenoxymethylpenicilloic acid_C16H20N2O6S in the cytosol. phenoxymethylpenicillin hydrolase (EC 3.5.2.6), no gene assigned.
- H2O_H2O + L-2-aminoadipate_C6H11NO4 + L-valine_C5H11NO2 + 3 ATP_C10H16N5O13P3 + L-cysteine_C3H7NO2S -> 3 AMP_C10H14N5O7P + N-[L-5-amino-5-carboxypentanoyl]-L-cysteinyl-D-valine_C14H25N3O6S + 3 diphosphate_H4O7P2 in the cytosol. L-2-aminohexanedioate:L-cysteine:L-valine ligase (AMP-forming, valine-inverting) (EC 6.3.2.26), encoded by Pc21g21390.
- O2_O2 + N-[L-5-amino-5-carboxypentanoyl]-L-cysteinyl-D-valine_C14H25N3O6S -> 2 H2O_H2O + isopenicillin N_C14H21N3O6S in the cytosol. isopenicillin-N synthase (EC 1.21.3.1), encoded by Pc21g21380.
- H2O_H2O + benzylpenicillin_C16H18N2O4S -> benzylpenicilloic acid_C16H20N2O5S in the cytosol. benzylpenicillin hydrolase (EC 3.5.2.6), no gene assigned.
- isopenicillin N_C14H21N3O6S + H2O_H2O + hexanoyl-CoA_C27H46N7O17P3S -> L-2-aminoadipate_C6H11NO4 + coenzyme A_C21H36N7O16P3S + hexanoylpenicillin_C14H22N2O4S in the peroxisome. acyl-CoA:6-APA acyltransferase (EC 2.3.1.164), encoded by Pc21g21370.
- isopenicillin N_C14H21N3O6S + H2O_H2O + octanoyl-CoA_C29H50N7O17P3S -> L-2-aminoadipate_C6H11NO4 + coenzyme A_C21H36N7O16P3S + octanoylpenicillin_C16H26N2O4S in the peroxisome. acyl-CoA:6-APA acyltransferase (EC 2.3.1.164), encoded by Pc21g21370.
- isopenicillin N_C14H21N3O6S + H2O_H2O + phenylacetyl-CoA_C29H42N7O17P3S -> L-2-aminoadipate_C6H11NO4 + coenzyme A_C21H36N7O16P3S + benzylpenicillin_C16H18N2O4S in the peroxisome. acyl-CoA:isopenicillin N N-acyltransferase (EC 2.3.1.164), encoded by Pc21g21370.
- 6-aminopenicillanate_C8H12N2O3S + CO2_CO2 -> 8-hydroxypenillic acid_C9H12N2O5S in the cytosol. spontaneous conversion, no gene assigned.

Genes: Pc21g21370, Pc21g22010, Pc22g14900, Pc22g20270, Pc13g12270, Pc21g21390, Pc21g21380